ZNF568 (Homo sapiens): relations recorded in Comparative Toxicogenomics Database

ZNF568 is affected by Aflatoxin B2 alpha [PMID 30157460]; acrylamide [PMID 32763439]; aflatoxin B1 [PMID 27153756]; benzo[a]pyrene [PMID 22316170, 27901495]; bisphenol A [PMID 31601247]; butanal [PMID 26079696]; cadmium atom [PMID 23369406]; fulvestrant [PMID 31601247]; paracetamol [PMID 26690555]; propanal [PMID 26079696]; silicon dioxide [PMID 23806026]; sodium arsenite [PMID 34032870]; sunitinib [PMID 31533062]; tebuconazole [PMID 30458266]; valproic acid [PMID 23179753].